BioModels MODEL1204270001: Koenig2012_HepaticGlucoseMetabolism

Organism: Homo sapiens
Publication: PMID 22761565

Quantifying the Contribution of the Liver to Glucose Homeostasis: A Detailed Kinetic Model of Human Hepatic Glucose Metabolism
Kinetic Model of Human Hepatic Glucose Metabolism
Authors
Matthias Koenig, Sascha Bulik and Hermann-Georg Holzhuetter
Corresponding Author
Matthias Koenig
Charite Berlin, Computational Systems Biochemistry, Germany
Keywords
hepatic glucose metabolism; kinetic model; glucose homeostasis; liver
Despite the crucial role of the liver in glucose homeostasis, a detailed mathematical model of human hepatic glucose metabolism is lacking so far. Here we present, a detailed kinetic model of glycolysis, gluconeogenesis and glycogen metabolism in human hepatocytes integrated with the hormonal control of these pathways by insulin, glucagon and epinephrine. Model simulations are in excellent agreement with experimental data on (i) the quantitative contributions of glycolysis, gluconeogenesis, and glycogen metabolism to hepatic glucose production and hepatic glucose utilization under varying physiological states. (ii) the time courses of postprandial glycogen storage as well as glycogen depletion in overnight fasting and short term fasting (iii) the switch from hepatic glucose production under hypoglycemia to hepatic glucose utilization under hyperglycemia essential for glucose homeostasis. Response analysis reveals an extra high capacity of the liver to counteract changes of plasma glucose level below 5 mM (hypoglycemia) and above 7.5 mM (hyperglycemia). Our model may serve as an important module of a whole-body model of human glucose metabolism and as a valuable tool for understanding the role of the liver in glucose homeostasis under normal conditions and in diseases like diabetes or glycogen storage diseases.
Compartments
Id
Name
Dimension
Constant
SBO
GO
cyto cytosol 3 Y SBO:0000290 physical compartment GO:0005829 cytosol
blood blood 3 Y SBO:0000290 physical compartment GO:0005615 extracellular space
mito mitochondrion 3 Y SBO:0000290 physical compartment GO:0005739 mitochondrion
mm mitochondrial membrane 2 Y SBO:0000290 physical compartment GO:0031966 mitochondrial membrane
pm plasma membrane 2 Y SBO:0000290 physical compartment GO:0005886 plasma membrane
Species
Id
Name
Compartment
Constant
Init [mM]
KEGG
CHEBI
UNIPROT
SBO
atp ATP cyto Y 2.8 KEGG:C00002 CHEBI:15422
SBO:0000299 metabolite
adp ADP cyto Y 0.8 KEGG:C00008 CHEBI:16761
SBO:0000299 metabolite
amp AMP cyto Y 0.16 KEGG:C00020 CHEBI:16027
SBO:0000299 metabolite
utp UTP cyto N 0.27 KEGG:C00075 CHEBI:15713
SBO:0000299 metabolite
udp UDP cyto N 0.09 KEGG:C00015 CHEBI:17659
SBO:0000299 metabolite
gtp GTP cyto N 0.29 KEGG:C00044 CHEBI:15996
SBO:0000299 metabolite
gdp GDP cyto N 0.10 KEGG:C00035 CHEBI:17552
SBO:0000299 metabolite
nad NAD+ cyto Y 1.22 KEGG:C00003 CHEBI:15846
SBO:0000299 metabolite
nadh NADH cyto Y 5.60E-004 KEGG:C00004 CHEBI:16908
SBO:0000299 metabolite
p phosphate cyto Y 5 KEGG:C00009
SBO:0000299 metabolite
pp pyrophosphate cyto N 0.008 KEGG:C00013
SBO:0000299 metabolite
h2o H2O cyto Y 55000 KEGG:C00001 CHEBI:15377
SBO:0000299 metabolite
co2 CO2 cyto Y 5 KEGG:C00011 CHEBI:16526
SBO:0000299 metabolite
h H+ cyto Y 5.00E-008 KEGG:C00080 CHEBI:24636
SBO:0000299 metabolite
glc1p glucose-1-phosphate cyto N 0.012 KEGG:C00103 CHEBI:16077
SBO:0000299 metabolite
udpglc UDP-glucose cyto N 0.38 KEGG:C00029 CHEBI:18066
SBO:0000299 metabolite
glc glucose cyto N 5 KEGG:C00031 CHEBI:4167
SBO:0000299 metabolite
glyglc glycogen cyto N 250 KEGG:C00182 CHEBI:28087
SBO:0000299 metabolite
fru6p fructose-6-phosphate cyto N 0.05 KEGG:C00085 CHEBI:15946
SBO:0000299 metabolite
glc6p glucose-6-phosphate cyto N 0.12 KEGG:C00092 CHEBI:4170
SBO:0000299 metabolite
fru26bp fructose-2,6-bisphospate cyto N 0.004 KEGG:C00665 CHEBI:28602
SBO:0000299 metabolite
fru16bp fructose-1,6-bisphospate cyto N 0.02 KEGG:C00354 CHEBI:16905
SBO:0000299 metabolite
dhap dihydroxyacetone phosphate cyto N 0.03 KEGG:C00111 CHEBI:16108
SBO:0000299 metabolite
grap glyceraldehyde 3-phosphate cyto N 0.1 KEGG:C00118 CHEBI:29052
SBO:0000299 metabolite
pg3 3-phosphoglycerate cyto N 0.27 KEGG:C00197 CHEBI:17794
SBO:0000299 metabolite
bpg13 1,3-bisphospho-glycerate cyto N 0.3 KEGG:C00236 CHEBI:16001
SBO:0000299 metabolite
pep phosphoenolpyruvate cyto N 0.15 KEGG:C00074 CHEBI:44897
SBO:0000299 metabolite
pg2 2-phosphoglycerate cyto N 0.03 KEGG:C00631 CHEBI:17835
SBO:0000299 metabolite
oaa oxaloacetate cyto N 0.01 KEGG:C00036 CHEBI:30744
SBO:0000299 metabolite
pyr pyruvate cyto N 0.1 KEGG:C00022 CHEBI:32816
SBO:0000299 metabolite
glc_blood glucose blood Y 5 KEGG:C00031 CHEBI:4167
SBO:0000299 metabolite
lac lactate cyto N 0.5 KEGG:C00186 CHEBI:422
SBO:0000299 metabolite
p_mito phosphate mito Y 5 KEGG:C00009
SBO:0000299 metabolite
oaa_mito oxaloacetate mito N 0.01 KEGG:C00036 CHEBI:30744
SBO:0000299 metabolite
lac_blood lactate blood Y 1.2 KEGG:C00186 CHEBI:422
SBO:0000299 metabolite
co2_mito CO2 mito Y 5 KEGG:C00011 CHEBI:16526
SBO:0000299 metabolite
pyr_mito pyruvate mito N 0.1 KEGG:C00022 CHEBI:32816
SBO:0000299 metabolite
cit_mito citrate mito Y 0.32 KEGG:C00158 CHEBI:30769
SBO:0000299 metabolite
pep_mito pep mito N 0.15 KEGG:C00074 CHEBI:44897
SBO:0000299 metabolite
acoa_mito acetyl-coenzyme A mito Y 0.04 KEGG:C00024 CHEBI:15351
SBO:0000299 metabolite
gtp_mito GTP mito N 0.29 KEGG:C00044 CHEBI:15996
SBO:0000299 metabolite
gdp_mito GDP mito N 0.10 KEGG:C00035 CHEBI:17552
SBO:0000299 metabolite
atp_mito ATP mito Y 2.8 KEGG:C00002 CHEBI:15422
SBO:0000299 metabolite
adp_mito ADP mito Y 0.8 KEGG:C00008 CHEBI:16761
SBO:0000299 metabolite
nad_mito NAD+ mito Y 0.98 KEGG:C00003 CHEBI:15846
SBO:0000299 metabolite
h_mito H+ mito Y 1.00E-008 KEGG:C00011 CHEBI:24636
SBO:0000299 metabolite
coa_mito coenzymeA mito Y 0.055 KEGG:C00010 CHEBI:15346
SBO:0000299 metabolite
nadh_mito NADH mito Y 0.24 KEGG:C00004 CHEBI:16908
SBO:0000299 metabolite
epinephrine_blood epinephrine blood N 206.11 KEGG:C00547 CHEBI:18357
SBO:0000299 metabolite
glucagon_blood glucagon blood N 4.36E-008 KEGG:C01501
UNIPROT:P01275 SBO:0000299 metabolite
insulin_blood insulin blood N 7.61E-008 KEGG:C00723
UNIPROT:P01308 SBO:0000299 metabolite
h20_mito H2O mito Y 55000 KEGG:C00080 CHEBI:15377
SBO:0000299 metabolite
Reactions
Id
Name
Compartment
Irreversible
Vmax [µmol/kg/min]
EC
KEGG
UNIPROT
SBO
GLUT2 GLUT2 glucose transporter (facilitated diffusion) pm N 420
UNIPROT:P11168 SBO:0000284 transporter
GK Glucokinase, hexokinase IV cyto Y 25.2 EC:2.7.1.2 KEGG:R00299 UNIPROT:P35557 SBO:0000014 enzyme
G6PASE Glucose-6-phosphatase cyto Y 18.9 EC:3.1.3.9 KEGG:R00303 UNIPROT:P35575 SBO:0000014 enzyme
GPI Glucose-6-phosphate isomerase cyto N 420 EC:5.3.1.9 KEGG:R00771 UNIPROT:P06744 SBO:0000014 enzyme
G16PI glucose-1-phosphate 1,6-phosphomutase cyto N 100 EC:5.4.2.2 KEGG:R00959 UNIPROT:P36871, UNIPROT:Q96G03 SBO:0000014 enzyme
UPGASE UTP:Glucose-1-phosphate uridylyltransferase cyto N 80 EC:2.7.7.9 KEGG:R00289 UNIPROT:Q16851 SBO:0000014 enzyme
PPASE Pyrophosphate phosphohydrolase cyto Y 2.4 EC:3.6.1.1 KEGG:R00004 UNIPROT:Q15181 SBO:0000014 enzyme
GS Glycogen synthase cyto Y 13.2
UNIPROT:P54840 SBO:0000014 enzyme
GP Glycogen phosphorylase cyto N 6.8
UNIPROT:P06737 SBO:0000014 enzyme
NTKGTP Nucleosid diphosphate kinase (GTP) cyto N 0 EC:2.7.4.6 KEGG:R00330
SBO:0000014 enzyme
NTKUTP Nucleosid diphosphate kinase (UTP) cyto N 2940 EC:2.7.4.6 KEGG:R00156
SBO:0000014 enzyme
AK Adenylat kinase cyto N 0 EC:2.7.4.3 KEGG:R00127
SBO:0000014 enzyme
PFK2 Phosphofructo kinase 2 cyto Y 0.0042 EC:2.7.1.105 KEGG:R02732 UNIPROT:P16118 SBO:0000014 enzyme
FBP2 Fructose-2,6-bisphosphatase cyto Y 0.126 EC:3.1.3.46 KEGG:R02731 UNIPROT:P16118 SBO:0000014 enzyme
PFK1 Phosphofructo kinase 1 cyto Y 7.182 EC:2.7.1.11 KEGG:R00756 UNIPROT:P17858 SBO:0000014 enzyme
FBP1 Fructose-1,6-bisphosphatase cyto Y 4.326 EC:3.1.3.11 KEGG:R00762 UNIPROT:O00757, UNIPROT:P09467 SBO:0000014 enzyme
TPI Triosephosphate isomerase cyto N 420 EC:5.3.1.1 KEGG:R01015 UNIPROT:P60174 SBO:0000014 enzyme
ALD Aldolase cyto N 420 EC:4.1.2.13 KEGG:R01068 UNIPROT:P05062 SBO:0000014 enzyme
PGK Phosphoglycerate kinase cyto N 420 EC:2.7.2.3 KEGG:R01512 UNIPROT:P00558 SBO:0000014 enzyme
GAPDH Glyceraldehydephosphate dehydrogenase cyto N 420 EC:1.2.1.12 KEGG:R01061 UNIPROT:P04406 SBO:0000014 enzyme
EN Enolase cyto N 35.994 EC:4.2.1.11 KEGG:R00658 UNIPROT:P06733, UNIPROT:P09104, UNIPROT:P13929 SBO:0000014 enzyme
PGAM 3-Phosphoglycerate mutase cyto N 420 EC:5.4.2.1 KEGG:R01518 UNIPROT:P18669 SBO:0000014 enzyme
PEPCK Phosphoenolpyruvate carboxykinase cyto N 0 EC:4.1.1.32 KEGG:R00431 UNIPROT:P35558 SBO:0000014 enzyme
PK Pyruvate kinase cyto Y 46.2 EC:2.7.1.40 KEGG:R00200 UNIPROT:P30613 SBO:0000014 enzyme
PC Pyruvate Carboxylase mito Y 168 EC:6.4.1.1 KEGG:R00344 UNIPROT:P11498 SBO:0000014 enzyme
PEPCK_mito Phosphoenolpyruvate carboxykinase mito N 546 EC:4.1.1.32 KEGG:R00431 UNIPROT:Q16822 SBO:0000014 enzyme
LACT Lactate transporter pm N 5.418
SBO:0000284 transporter
LDH Lactate dehydrogenase cyto N 12.6 EC:1.1.1.27 -KEGG:R00703 UNIPROT:

Compartments: cyto (size 5) GO:0005829; blood (size 10000) GO:0005615; mito (size 1) GO:0005739; mm (size 0) GO:0031966; pm (size 0) GO:0005886

Species
- atp [cyto]: initial 2.8; KEGG C00002; CHEBI::15422
- adp [cyto]: initial 0.8; KEGG C00008; CHEBI::16761
- amp [cyto]: initial 0.16; KEGG C00020; CHEBI::16027
- utp [cyto]: initial 0.27; KEGG C00075; CHEBI::15713
- udp [cyto]: initial 0.09; KEGG C00015; CHEBI::17659
- gtp [cyto]: initial 0.29; KEGG C00044; CHEBI::15996
- gdp [cyto]: initial 0.1; KEGG C00035; CHEBI::17552
- nad [cyto]: initial 1.22; KEGG C00003; CHEBI::15846
- nadh [cyto]: initial 0.00056; KEGG C00004; CHEBI::16908
- p [cyto]: initial 5; KEGG C00009
- pp [cyto]: initial 0.008; KEGG C00013
- h2o [cyto]: initial 55000; KEGG C00001; CHEBI::15377
- co2 [cyto]: initial 5; KEGG C00011; CHEBI::16526
- h [cyto]: initial 5e-08; KEGG C00080; CHEBI::24636
- glc1p [cyto]: initial 0.012; KEGG C00103; CHEBI::16077
- udpglc [cyto]: initial 0.38; KEGG C00029; CHEBI::18066
- glc [cyto]: initial 5; KEGG C00031; CHEBI::4167
- glyglc [cyto]: initial 250; KEGG C00182; CHEBI::28087
- fru6p [cyto]: initial 0.05; KEGG C00085; CHEBI::15946
- glc6p [cyto]: initial 0.12; KEGG C00092; CHEBI::4170
- fru26bp [cyto]: initial 0.004; KEGG C00665; CHEBI::28602
- fru16bp [cyto]: initial 0.02; KEGG C00354; CHEBI::16905
- dhap [cyto]: initial 0.03; KEGG C00111; CHEBI::16108
- grap [cyto]: initial 0.1; KEGG C00118; CHEBI::29052
- pg3 [cyto]: initial 0.27; KEGG C00197; CHEBI::17794
- bpg13 [cyto]: initial 0.3; KEGG C00236; CHEBI::16001
- pep [cyto]: initial 0.15; KEGG C00074; CHEBI::44897
- pg2 [cyto]: initial 0.03; KEGG C00631; CHEBI::17835
- oaa [cyto]: initial 0.01; KEGG C00036; CHEBI::30744
- pyr [cyto]: initial 0.1; KEGG C00022; CHEBI::32816
- glc_blood [blood]: initial 5; KEGG C00031; CHEBI::4167
- lac [cyto]: initial 0.5; KEGG C00186; CHEBI::422
- p_mito [mito]: initial 5; KEGG C00009
- oaa_mito [mito]: initial 0.01; KEGG C00036; CHEBI::30744
- lac_blood [blood]: initial 1.2; KEGG C00186; CHEBI::422
- co2_mito [mito]: initial 5; KEGG C00011; CHEBI::16526
- pyr_mito [mito]: initial 0.1; KEGG C00022; CHEBI::32816
- cit_mito [mito]: initial 0.32; KEGG C00158; CHEBI::30769
- pep_mito [mito]: initial 0.15; KEGG C00074; CHEBI::44897
- acoa_mito [mito]: initial 0.04; KEGG C00024; CHEBI::15351
- gtp_mito [mito]: initial 0.29; KEGG C00044; CHEBI::15996
- gdp_mito [mito]: initial 0.1; KEGG C00035; CHEBI::17552
- atp_mito [mito]: initial 2.8; KEGG C00002; CHEBI::15422
- adp_mito [mito]: initial 0.8; KEGG C00008; CHEBI::16761
- nad_mito [mito]: initial 0.98; KEGG C00003; CHEBI::15846
- h_mito [mito]: initial 1e-08; KEGG C00011; CHEBI::24636
- coa_mito [mito]: initial 0.055; KEGG C00010; CHEBI::15346
- nadh_mito [mito]: initial 0.24; KEGG C00004; CHEBI::16908
- epinephrine_blood [blood]: initial 206.11; KEGG C00547; CHEBI::18357
- glucagon_blood [blood]: initial 4.36e-08; KEGG C01501; UniProt P01275 GCG
- insulin_blood [blood]: initial 7.61e-08; KEGG C00723; UniProt P01308 INS
- h20_mito [mito]: initial 55000; KEGG C00080; CHEBI::15377

Reactions
1. GLUT2: glc_blood [blood] <=> glc [cyto]
   UniProt P11168 SLC2A2
2. GK: atp [cyto] + glc [cyto] => adp [cyto] + glc6p [cyto]
   KEGG R00299, UniProt P35557 GCK
3. G6PASE: h2o [cyto] + glc6p [cyto] => p [cyto] + glc [cyto]
   KEGG R00303, UniProt P35575 G6PC1
4. GPI: glc6p [cyto] <=> fru6p [cyto]
   KEGG R00771, UniProt P06744 GPI
5. G16PI: glc1p [cyto] <=> glc6p [cyto]
   KEGG R00959, UniProt P36871 PGM1, UniProt Q96G03 PGM2
6. UPGASE: utp [cyto] + glc1p [cyto] <=> pp [cyto] + udpglc [cyto]
   KEGG R00289, UniProt Q16851 UGP2
7. PPASE: pp [cyto] + h2o [cyto] => 2 p [cyto]
   KEGG R00004, UniProt Q15181 PPA1
8. GS: udpglc [cyto] => udp [cyto] + glyglc [cyto]
   UniProt P54840 GYS2
9. GP: p [cyto] + glyglc [cyto] <=> glc1p [cyto]
   UniProt P06737 PYGL
10. NTKGTP: atp [cyto] + gdp [cyto] <=> adp [cyto] + gtp [cyto]
   KEGG R00330
11. NTKUTP: atp [cyto] + udp [cyto] <=> adp [cyto] + utp [cyto]
   KEGG R00156
12. AK: atp [cyto] + amp [cyto] <=> 2 adp [cyto]
   KEGG R00127
13. PFK2: atp [cyto] + fru6p [cyto] => adp [cyto] + fru26bp [cyto]
   KEGG R02732, UniProt P16118 PFKFB1
14. FBP2: h2o [cyto] + fru26bp [cyto] => p [cyto] + fru6p [cyto]
   KEGG R02731, UniProt P16118 PFKFB1
15. PFK1: atp [cyto] + fru6p [cyto] => adp [cyto] + fru16bp [cyto]
   KEGG R00756, UniProt P17858 PFKL
16. FBP1: h2o [cyto] + fru16bp [cyto] => p [cyto] + fru6p [cyto]
   KEGG R00762, UniProt O00757 FBP2, UniProt P09467 FBP1
17. ALD: fru16bp [cyto] <=> grap [cyto] + dhap [cyto]
   KEGG R01068, UniProt P05062 ALDOB
18. TPI: dhap [cyto] <=> grap [cyto]
   KEGG R01015, UniProt P60174 TPI1
19. GAPDH: nad [cyto] + p [cyto] + grap [cyto] <=> nadh [cyto] + h [cyto] + bpg13 [cyto]
   KEGG R01061, UniProt P04406 GAPDH
20. PGK: adp [cyto] + bpg13 [cyto] <=> atp [cyto] + pg3 [cyto]
   KEGG R01512, UniProt P00558 PGK1
21. PGAM: pg3 [cyto] <=> pg2 [cyto]
   KEGG R01518, UniProt P18669 PGAM1
22. EN: pg2 [cyto] <=> h2o [cyto] + pep [cyto]
   KEGG R00658, UniProt P06733 ENO1, UniProt P09104 ENO2, UniProt P13929 ENO3
23. PK: adp [cyto] + pep [cyto] => atp [cyto] + pyr [cyto]
   KEGG R00200, UniProt P30613 PKLR
24. PEPCK: gtp [cyto] + oaa [cyto] <=> gdp [cyto] + co2 [cyto] + pep [cyto]
   KEGG R00431, UniProt P35558 PCK1
25. PEPCK_mito: oaa_mito [mito] + gtp_mito [mito] <=> co2_mito [mito] + pep_mito [mito] + gdp_mito [mito] + nadh_mito [mito] + nad_mito [mito] + h_mito [mito]
   KEGG R00431, UniProt Q16822 PCK2
26. PC: co2_mito [mito] + pyr_mito [mito] + atp_mito [mito] => p_mito [mito] + oaa_mito [mito] + adp_mito [mito]
   KEGG R00344, UniProt P11498 PC
27. LDH: nadh [cyto] + h [cyto] + pyr [cyto] <=> nad [cyto] + lac [cyto]
   KEGG :R00703, UniProt P00338 LDHA, UniProt P07195 LDHB, UniProt P07864 LDHC
28. LACT: lac_blood [blood] <=> lac [cyto]
29. PYRT: pep_mito [mito] <=> pep [cyto]
30. PDH: pyr_mito [mito] + coa_mito [mito] + nad_mito [mito] => co2_mito [mito] + acoa_mito [mito] + nadh_mito [mito] + h_mito [mito]
   KEGG R00209, UniProt P08559 PDHA1, UniProt P11177 PDHB, UniProt P10515 DLAT, UniProt P09622 DLD, UniProt O00330 PDHX
31. CS: oaa_mito [mito] + acoa_mito [mito] + h20_mito [mito] <=> cit_mito [mito] + coa_mito [mito]
   KEGG :R00351, UniProt O75390 CS
32. NDK_mito: atp_mito [mito] + gdp_mito [mito] <=> adp_mito [mito] + gtp_mito [mito]
   KEGG R00330
33. OAAFLX: (nothing) => oaa_mito [mito]
34. ACOAFLX: acoa_mito [mito] => (nothing)
35. VCITFLX: cit_mito [mito] => (nothing)